squalene synthase (squalene synthase 1, SQS1, UniProt P53799)

Organism: Arabidopsis thaliana
Cofactors: Magnesium
EC: 2.5.1.21

Function
Squalene synthase is an enzyme localized to the endoplasmic reticulum membrane that catalyzes a reaction in the epoxysqualene pathway whereby two farnesyl diphosphates becomes squalene. In Arabidopsis thaliana, squalene synthase is encoded by 2 differentially expressed genes (SQS1, SQS2). It requires a magnesium or manganese ion as a cofactor.

Reactions catalysed
2 Farnesyl pyrophosphate + NADH + Hydrogen Ion => Squalene + NAD + 2 Pyrophosphate
2 Farnesyl pyrophosphate => Pyrophosphate + Presqualene diphosphate
Presqualene diphosphate + NADPH + Hydrogen Ion => Pyrophosphate + Squalene + NADP
2 Farnesyl pyrophosphate + NADPH => Squalene + NADP + 2 Pyrophosphate